# Prion disease
KEGG reference pathway map05020
Class: Human Diseases > Neurodegenerative disease

Prion diseases, also termed transmissible spongiform encephalopathies (TSEs), are a group of fatal neurodegenerative diseases that affect humans and a number of other animal species. The etiology of these diseases is thought to be associated with the conversion of a normal protein, PrPC, into an infectious, pathogenic form, PrPSc. The conversion is induced by prion infections (for example, variant Creutzfeldt-Jakob disease (vCJD), iatrogenic CJD, Kuru), mutations (familial CJD, Gerstmann-Straussler-Scheinker syndrome, fatal familial insomnia (FFI)) or unknown factors (sporadic CJD (sCJD)), and is thought to occur after PrPC has reached the plasma membrane or is re-internalized for degradation. The PrPSc form shows greater protease resistance than PrPC and accumulates in affected individuals, often in the form of extracellular plaques. Pathways that may lead to neuronal death comprise oxidative stress, regulated activation of complement, ubiquitin-proteasome and endosomal-lysosomal systems, synaptic alterations and dendritic atrophy, corticosteroid response, and endoplasmic reticulum stress. In addition, the conformational transition could lead to the lost of a beneficial activity of the natively folded protein, PrPC.

Interactions and regulation
  PRNP changes state to PRNP.
  PRNP binds NCAM and LAMC1.
  PRNP activates STIP1 and FYN.
  PRNP indirectly activates SOD1.
  PRNP indirectly inhibits BAX.
  STIP1 activates 3',5'-Cyclic AMP.
  3',5'-Cyclic AMP activates PKA.
  PRNP binds HSPA5.
  Calcium cation activates PPP3C/PPP3R.
  PPP3C/PPP3R activates BAD by dephosphorylation.
  PRNP inhibits HSPA5.
  PRNP indirectly activates RYR1/RYR2/RYR3 and ITPR1/ITPR2/ITPR3.
  HSPA5 inhibits EIF2AK3.
  EIF2AK3 activates EIF2S1.
  EIF2S1 activates ATF4.
  ATF4 induces expression of DDIT3.
  CASP12 activates CASP3.
  PRNP inhibits CACNA1B group (CACNA1B, CACNA1C, CACNA1D, CACNA1F, CACNA1S).
  PRNP inhibits the complex of PSMA6 group (PSMA6, PSMA2, PSMA4, PSMA7, PSMA5, PSMA1, PSMA3, PSMB6, PSMB7, PSMB3, PSMB2, PSMB5, PSMB1, PSMB4) + PSMC2 group (PSMC2, PSMC1, PSMC4, PSMC6, PSMC3, PSMC5, PSMD2, PSMD1, PSMD3, PSMD9, PSMD12, PSMD11, PSMD6, PSMD7, PSMD13, PSMD4, PSMD14, PSMD8, RPN13, SHFM1).
  APAF1 activates CASP9.
  CASP9 activates CASP3.
  CYC activates CASP9.
  PRNP changes state to PRNP.
  PRNP changes state to PRNP.
  PRNP indirectly activates NOTCH1.
  PRNP activates CAV1/CAV2/CAV3.
  CAV1/CAV2/CAV3 activates FYN.
  FYN activates PIK3CA_B_D/PIK3R1_2_3.
  PIK3CA_B_D/PIK3R1_2_3 activates PRKCD.
  PRKCD activates the complex of CYBB + CYBA + NCF1 + NCF2 + RAC1/RAC2 + NCF4.
  The complex of CYBB + CYBA + NCF1 + NCF2 + RAC1/RAC2 + NCF4 activates ERK.
  The complex of CYBB + CYBA + NCF1 + NCF2 + RAC1/RAC2 + NCF4 activates Hydrogen peroxide/Superoxide.
  ERK activates CREB1 group (CREB1, ATF2, ATF4, CREB3, CREB5, ATF6B).
  CREB1 group induces expression of EGR1.
  EGR1 induces expression of CCL5.
  PRNP activates GSK3B and CSNK2A/CSNK2B.
  CSNK2A/CSNK2B inhibits KIF5/KLC by phosphorylation.
  GSK3B inhibits KIF5/KLC by phosphorylation.

Orthologs on the map
  succinate dehydrogenase (ubiquinone) flavoprotein subunit (SDHA, SDH1, K00234) [EC 1.3.5.1]: human SDHA; budding yeast SDH9, SDH1
  succinate dehydrogenase (ubiquinone) iron-sulfur subunit (SDHB, SDH2, K00235) [EC 1.3.5.1]: human SDHB; budding yeast SDH2
  succinate dehydrogenase (ubiquinone) cytochrome b560 subunit (SDHC, SDH3, K00236): human SDHC; budding yeast SDH3, SHH3
  succinate dehydrogenase (ubiquinone) membrane anchor subunit (SDHD, SDH4, K00237): human SDHD; budding yeast SDH4, SHH4
  ubiquinol-cytochrome c reductase iron-sulfur subunit (UQCRFS1, RIP1, K00411) [EC 7.1.1.8]: human UQCRFS1; budding yeast RIP1
  ubiquinol-cytochrome c reductase cytochrome b subunit (CYTB, petB, K00412): human MT-CYB; budding yeast COB, BI2, BI3, BI4
  ubiquinol-cytochrome c reductase cytochrome c1 subunit (CYC1, CYT1, K00413): human CYC1; budding yeast CYT1
  ubiquinol-cytochrome c reductase core subunit 1 (QCR1, UQCRC1, K00414): human UQCRC1; budding yeast COR1
  ubiquinol-cytochrome c reductase core subunit 2 (QCR2, UQCRC2, K00415): human UQCRC2; budding yeast QCR2
  ubiquinol-cytochrome c reductase subunit 6 (QCR6, UQCRH, K00416): human UQCRHL, UQCRH; budding yeast QCR6
  ubiquinol-cytochrome c reductase subunit 7 (QCR7, UQCRB, K00417): human UQCRB; budding yeast QCR7
  ubiquinol-cytochrome c reductase subunit 8 (QCR8, UQCRQ, K00418): human UQCRQ; budding yeast QCR8
  ubiquinol-cytochrome c reductase subunit 9 (QCR9, UCRC, K00419): human UQCR10; budding yeast QCR9
  ubiquinol-cytochrome c reductase subunit 10 (QCR10, UQCR, K00420): human UQCR11; budding yeast QCR10
  phosphatidylinositol-4,5-bisphosphate 3-kinase catalytic subunit alpha/beta/delta (PIK3CA_B_D, K00922) [EC 2.7.1.153]: human PIK3CA, PIK3CB, PIK3CD, PIK3CG
  apoptotic protease-activating factor (APAF1, K02084): human APAF1
  F-type H+-transporting ATPase subunit 8 (ATPeF08, MTATP8, K02125): human MT-ATP8; budding yeast ATP8
  F-type H+-transporting ATPase subunit a (ATPeF0A, MTATP6, K02126): human MT-ATP6; budding yeast ATP6
  F-type H+-transporting ATPase subunit b (ATPeF0B, ATP5F1, K02127): human ATP5PB; budding yeast ATP4
  F-type H+-transporting ATPase subunit c (ATPeF0C, ATP5G, K02128): human ATP5MC1, ATP5MC2, ATP5MC3; budding yeast OLI1
  F-type H+-transporting ATPase subunit 6 (ATPeF0F6, ATP5J, K02131): human ATP5PF
  F-type H+-transporting ATPase subunit alpha (ATPeF1A, ATP5A1, K02132): human ATP5F1A; budding yeast ATP1
  F-type H+-transporting ATPase subunit beta (ATPeF1B, ATP5B, K02133) [EC 7.1.2.2]: human ATP5F1B; budding yeast ATP2
  F-type H+-transporting ATPase subunit delta (ATPeF1D, ATP5D, K02134): human ATP5F1D; budding yeast ATP16
  F-type H+-transporting ATPase subunit epsilon (ATPeF1E, ATP5E, K02135): human ATP5F1E; budding yeast ATP15
  F-type H+-transporting ATPase subunit gamma (ATPeF1G, ATP5C1, K02136): human ATP5F1C; budding yeast ATP3
  F-type H+-transporting ATPase subunit O (ATPeF0O, ATP5O, K02137): human ATP5PO; budding yeast ATP5
  F-type H+-transporting ATPase subunit d (ATPeF0D, ATP5H, K02138): human ATP5PD; budding yeast ATP7
  Bcl-2-antagonist of cell death (BAD, K02158): human BAD
  apoptosis regulator BAX (BAX, K02159): human BAX
  caspase 3 (CASP3, K02187) [EC 3.4.22.56]: human CASP3
  cytochrome c oxidase subunit 1 (COX1, K02256) [EC 7.1.1.9]: human MT-CO1; budding yeast COX1, AI4, AI5_ALPHA
  cytochrome c oxidase subunit 2 (COX2, K02261): human MT-CO2; budding yeast COX2
  cytochrome c oxidase subunit 3 (COX3, K02262): human MT-CO3; budding yeast COX3
  cytochrome c oxidase subunit 4 (COX4, K02263): human COX4I1, COX4I2; budding yeast COX5B, COX5A
  cytochrome c oxidase subunit 5a (COX5A, K02264): human COX5A; budding yeast COX6
  cytochrome c oxidase subunit 5b (COX5B, K02265): human COX5B; budding yeast COX4
  cytochrome c oxidase subunit 6a (COX6A, K02266): human COX6A1, COX6A2; budding yeast COX13
  cytochrome c oxidase subunit 6b (COX6B, K02267): human COX6B2, COX6B1; budding yeast COX12
  cytochrome c oxidase subunit 6c (COX6C, K02268): human COX6C
  cytochrome c oxidase subunit 7a (COX7A, K02270): human COX7A1, COX7A2, COX7A2L
  cytochrome c oxidase subunit 7b (COX7B, K02271): human COX7B, COX7B2
  cytochrome c oxidase subunit 7c (COX7C, K02272): human COX7C; budding yeast COX8
  cytochrome c oxidase subunit 8 (COX8, K02273): human COX8A, COX8C
  Notch 1 (NOTCH1, K02599): human NOTCH1, NOTCH2, NOTCH3, NOTCH4
  phosphoinositide-3-kinase regulatory subunit alpha/beta/delta (PIK3R1_2_3, K02649): human P3R3URF-PIK3R3, PIK3R5, PIK3R1, PIK3R2, PIK3R3
  20S proteasome subunit alpha 6 (PSMA1, K02725) [EC 3.4.25.1]: human PSMA1; budding yeast PRE5
  20S proteasome subunit alpha 2 (PSMA2, K02726) [EC 3.4.25.1]: human PSMA2; budding yeast PRE8
  20S proteasome subunit alpha 7 (PSMA3, K02727) [EC 3.4.25.1]: human PSMA3; budding yeast PRE10
  20S proteasome subunit alpha 3 (PSMA4, K02728) [EC 3.4.25.1]: human PSMA4; budding yeast PRE9
  20S proteasome subunit alpha 5 (PSMA5, K02729) [EC 3.4.25.1]: human PSMA5; budding yeast PUP2
  20S proteasome subunit alpha 1 (PSMA6, K02730) [EC 3.4.25.1]: human PSMA6; budding yeast SCL1
  20S proteasome subunit alpha 4 (PSMA7, K02731) [EC 3.4.25.1]: human PSMA8, PSMA7; budding yeast PRE6
  20S proteasome subunit beta 6 (PSMB1, K02732) [EC 3.4.25.1]: human PSMB1; budding yeast PRE7
  20S proteasome subunit beta 4 (PSMB2, K02734) [EC 3.4.25.1]: human PSMB2; budding yeast PRE1
  20S proteasome subunit beta 3 (PSMB3, K02735) [EC 3.4.25.1]: human PSMB3; budding yeast PUP3
  20S proteasome subunit beta 7 (PSMB4, K02736) [EC 3.4.25.1]: human PSMB4; budding yeast PRE4
  20S proteasome subunit beta 5 (PSMB5, K02737) [EC 3.4.25.1]: human PSMB5; budding yeast PRE2
  20S proteasome subunit beta 1 (PSMB6, K02738) [EC 3.4.25.1]: human PSMB6; budding yeast PRE3
  20S proteasome subunit beta 2 (PSMB7, K02739) [EC 3.4.25.1]: human PSMB7; budding yeast PUP1
  26S proteasome regulatory subunit N1 (PSMD2, RPN1, K03028): human PSMD2; budding yeast RPN1
  26S proteasome regulatory subunit N10 (PSMD4, RPN10, K03029): human PSMD4; budding yeast RPN10
  26S proteasome regulatory subunit N11 (PSMD14, RPN11, K03030): human PSMD14; budding yeast RPN11
  26S proteasome regulatory subunit N12 (PSMD8, RPN12, K03031): human PSMD8; budding yeast RPN12
  26S proteasome regulatory subunit N2 (PSMD1, RPN2, K03032): human PSMD1; budding yeast RPN2
  26S proteasome regulatory subunit N3 (PSMD3, RPN3, K03033): human PSMD3; budding yeast RPN3
  26S proteasome regulatory subunit N5 (PSMD12, RPN5, K03035): human PSMD12; budding yeast RPN5
  26S proteasome regulatory subunit N6 (PSMD11, RPN6, K03036): human PSMD11; budding yeast RPN6
  26S proteasome regulatory subunit N7 (PSMD6, RPN7, K03037): human PSMD6; budding yeast RPN7
  26S proteasome regulatory subunit N8 (PSMD7, RPN8, K03038): human PSMD7; budding yeast RPN8
  26S proteasome regulatory subunit N9 (PSMD13, RPN9, K03039): human PSMD13; budding yeast RPN9
  26S proteasome regulatory subunit T1 (PSMC2, RPT1, K03061): human PSMC2; budding yeast RPT1
  26S proteasome regulatory subunit T2 (PSMC1, RPT2, K03062): human PSMC1; budding yeast RPT2
  26S proteasome regulatory subunit T3 (PSMC4, RPT3, K03063): human PSMC4; budding yeast RPT3
  26S proteasome regulatory subunit T4 (PSMC6, RPT4, K03064): human PSMC6; budding yeast RPT4
  26S proteasome regulatory subunit T5 (PSMC3, RPT5, K03065): human PSMC3; budding yeast RPT5
  26S proteasome regulatory subunit T6 (PSMC5, RPT6, K03066): human PSMC5; budding yeast RPT6
  glycogen synthase kinase 3 beta (GSK3B, K03083) [EC 2.7.11.26]: human GSK3B
  casein kinase II subunit alpha (CSNK2A, K03097) [EC 2.7.11.1]: human CSNK2A1, CSNK2A2, CSNK2A3; budding yeast CKA1, CKA2
  casein kinase II subunit beta (CSNK2B, K03115): human CSNK2B; budding yeast CKB1, CKB2
  tumor necrosis factor superfamily, member 2 (TNF, TNFA, K03156): human TNF
  translation initiation factor 2 subunit 1 (EIF2S1, K03237): human EIF2S1; budding yeast SUI2
  heat shock 70kDa protein 1/6/8 (HSPA1_6_8, K03283): human HSPA1A, HSPA1B, HSPA1L, HSPA2, HSPA6, HSPA8; budding yeast SSA1, SSA3, SSB1, SSA4, SSA2, SSB2
  NADH-ubiquinone oxidoreductase chain 1 (ND1, K03878) [EC 7.1.1.2]: human MT-ND1
  NADH-ubiquinone oxidoreductase chain 2 (ND2, K03879) [EC 7.1.1.2]: human MT-ND2
  NADH-ubiquinone oxidoreductase chain 3 (ND3, K03880) [EC 7.1.1.2]: human MT-ND3
  NADH-ubiquinone oxidoreductase chain 4 (ND4, K03881) [EC 7.1.1.2]: human MT-ND4
  NADH-ubiquinone oxidoreductase chain 4L (ND4L, K03882) [EC 7.1.1.2]: human MT-ND4L
  NADH-ubiquinone oxidoreductase chain 5 (ND5, K03883) [EC 7.1.1.2]: human MT-ND5
  NADH-ubiquinone oxidoreductase chain 6 (ND6, K03884) [EC 7.1.1.2]: human MT-ND6
  NADH dehydrogenase (ubiquinone) Fe-S protein 1 (NDUFS1, K03934) [EC 7.1.1.2]: human NDUFS1
  NADH dehydrogenase (ubiquinone) Fe-S protein 2 (NDUFS2, K03935) [EC 7.1.1.2]: human NDUFS2
  NADH dehydrogenase (ubiquinone) Fe-S protein 3 (NDUFS3, K03936) [EC 7.1.1.2]: human NDUFS3
  NADH dehydrogenase (ubiquinone) Fe-S protein 4 (NDUFS4, K03937): human NDUFS4
  NADH dehydrogenase (ubiquinone) Fe-S protein 5 (NDUFS5, K03938): human NDUFS5
  NADH dehydrogenase (ubiquinone) Fe-S protein 6 (NDUFS6, K03939): human NDUFS6
  NADH dehydrogenase (ubiquinone) Fe-S protein 7 (NDUFS7, K03940) [EC 7.1.1.2]: human NDUFS7
  NADH dehydrogenase (ubiquinone) Fe-S protein 8 (NDUFS8, K03941) [EC 7.1.1.2]: human NDUFS8
  NADH dehydrogenase (ubiquinone) flavoprotein 1 (NDUFV1, K03942) [EC 7.1.1.2]: human NDUFV1
  NADH dehydrogenase (ubiquinone) flavoprotein 2 (NDUFV2, K03943) [EC 7.1.1.2]: human NDUFV2
  NADH dehydrogenase (ubiquinone) flavoprotein 3 (NDUFV3, K03944): human NDUFV3
  NADH dehydrogenase (ubiquinone) 1 alpha subcomplex subunit 1 (NDUFA1, K03945): human NDUFA1
  NADH dehydrogenase (ubiquinone) 1 alpha subcomplex subunit 2 (NDUFA2, K03946): human NDUFA2
  NADH dehydrogenase (ubiquinone) 1 alpha subcomplex subunit 3 (NDUFA3, K03947): human NDUFA3
  NADH dehydrogenase (ubiquinone) 1 alpha subcomplex subunit 4 (NDUFA4, K03948): human 107984365, COXFA4, COXFA4L2
  NADH dehydrogenase (ubiquinone) 1 alpha subcomplex subunit 5 (NDUFA5, K03949): human NDUFA5
  NADH dehydrogenase (ubiquinone) 1 alpha subcomplex subunit 6 (NDUFA6, K03950): human NDUFA6
  NADH dehydrogenase (ubiquinone) 1 alpha subcomplex subunit 7 (NDUFA7, K03951): human NDUFA7
  NADH dehydrogenase (ubiquinone) 1 alpha subcomplex subunit 8 (NDUFA8, K03952): human NDUFA8
  NADH dehydrogenase (ubiquinone) 1 alpha subcomplex subunit 9 (NDUFA9, K03953): human NDUFA9
  NADH dehydrogenase (ubiquinone) 1 alpha subcomplex subunit 10 (NDUFA10, K03954): human NDUFA10
  NADH dehydrogenase (ubiquinone) 1 alpha/beta subcomplex 1, acyl-carrier protein (NDUFAB1, K03955): human NDUFAB1; budding yeast ACP1
  NADH dehydrogenase (ubiquinone) 1 alpha subcomplex subunit 11 (NDUFA11, K03956): human NDUFA11
  NADH dehydrogenase (ubiquinone) 1 beta subcomplex subunit 1 (NDUFB1, K03957): human NDUFB1
  NADH dehydrogenase (ubiquinone) 1 beta subcomplex subunit 2 (NDUFB2, K03958): human NDUFB2
  NADH dehydrogenase (ubiquinone) 1 beta subcomplex subunit 3 (NDUFB3, K03959): human NDUFB3
  NADH dehydrogenase (ubiquinone) 1 beta subcomplex subunit 4 (NDUFB4, K03960): human NDUFB4
  NADH dehydrogenase (ubiquinone) 1 beta subcomplex subunit 5 (NDUFB5, K03961): human NDUFB5
  NADH dehydrogenase (ubiquinone) 1 beta subcomplex subunit 6 (NDUFB6, K03962): human NDUFB6
  NADH dehydrogenase (ubiquinone) 1 beta subcomplex subunit 7 (NDUFB7, K03963): human NDUFB7
  NADH dehydrogenase (ubiquinone) 1 beta subcomplex subunit 8 (NDUFB8, K03964): human NDUFB8
  NADH dehydrogenase (ubiquinone) 1 beta subcomplex subunit 9 (NDUFB9, K03965): human NDUFB9
  NADH dehydrogenase (ubiquinone) 1 beta subcomplex subunit 10 (NDUFB10, K03966): human NDUFB10
  NADH dehydrogenase (ubiquinone) 1 subunit C1 (NDUFC1, K03967): human NDUFC1
  NADH dehydrogenase (ubiquinone) 1 subunit C2 (NDUFC2, K03968): human NDUFC2-KCTD14, NDUFC2
  complement C1q subcomponent subunit A (C1QA, K03986): human C1QA
  complement C1q subcomponent subunit B (C1QB, K03987): human C1QB
  complement C1q subcomponent subunit C (C1QG, K03988): human C1QC
  complement component 5 (C5, K03994): human C5
  complement component 6 (C6, K03995): human C6
  complement component 7 (C7, K03996): human C7
  complement component 8 subunit alpha (C8A, K03997): human C8A
  complement component 8 subunit beta (C8B, K03998): human C8B
  complement component 8 subunit gamma (C8G, K03999): human C8G
  complement component 9 (C9, K04000): human C9
  protein kinase A (PKA, K04345) [EC 2.7.11.11]: human PRKACA, PRKACB, PRKACG, PRKX; budding yeast TPK1, TPK3, TPK2
  serine/threonine-protein phosphatase 2B catalytic subunit (PPP3C, CNA, K04348) [EC 3.1.3.16]: human PPP3CA, PPP3CB, PPP3CC; budding yeast CNA1, CMP2
  mitogen-activated protein kinase 1/3 (ERK, MAPK1_3, K04371) [EC 2.7.11.24]: human MAPK1, MAPK3; budding yeast FUS3, KSS1
  cyclic AMP-dependent transcription factor ATF-4 (ATF4, CREB2, K04374): human ATF4
  interleukin 1 alpha (IL1A, K04383): human IL1A
  Ras-related C3 botulinum toxin substrate 1 (RAC1, K04392): human RAC1
  caspase 9 (CASP9, K04399) [EC 3.4.22.62]: human CASP9
  mitogen-activated protein kinase 8/9/10 (c-Jun N-terminal kinase) (JNK, K04440) [EC 2.7.11.24]: human MAPK8, MAPK9, MAPK10
  p38 MAP kinase (P38, K04441) [EC 2.7.11.24]: human MAPK14, MAPK11, MAPK13, MAPK12; budding yeast HOG1
  cyclic AMP-dependent transcription factor ATF-2 (ATF2, CREBP1, K04450): human ATF2
  DNA damage-inducible transcript 3 (DDIT3, CHOP, K04452): human DDIT3
  interleukin 1 beta (IL1B, K04519): human IL1B
  superoxide dismutase, Cu-Zn family (SOD1, K04565) [EC 1.15.1.1]: human SOD1; budding yeast SOD1; E. coli sodC
  caspase 12 (CASP12, K04741) [EC 3.4.22.-]: human CASP12
  voltage-dependent calcium channel N type alpha-1B (CACNA1B, CAV2.2, K04849): human CACNA1B
  voltage-dependent calcium channel L type alpha-1C (CACNA1C, CAV1.2, K04850): human CACNA1C
  voltage-dependent calcium channel L type alpha-1D (CACNA1D, CAV1.3, K04851): human CACNA1D
  voltage-dependent calcium channel L type alpha-1F (CACNA1F, CAV1.4, K04853): human CACNA1F
  voltage-dependent calcium channel L type alpha-1S (CACNA1S, CAV1.1, K04857): human CACNA1S
  inositol 1,4,5-triphosphate receptor type 1 (ITPR1, K04958): human ITPR1
  inositol 1,4,5-triphosphate receptor type 2 (ITPR2, K04959): human ITPR2
  inositol 1,4,5-triphosphate receptor type 3 (ITPR3, K04960): human ITPR3
  ryanodine receptor 1 (RYR1, K04961): human RYR1
  ryanodine receptor 2 (RYR2, K04962): human RYR2
  ryanodine receptor 3 (RYR3, K04963): human RYR3
  glutamate receptor ionotropic, NMDA 1 (GRIN1, K05208): human GRIN1
  glutamate receptor ionotropic, NMDA 2A (GRIN2A, K05209): human GRIN2A
  glutamate receptor ionotropic, NMDA 2B (GRIN2B, K05210): human GRIN2B
  glutamate receptor ionotropic, NMDA 2C (GRIN2C, K05211): human GRIN2C
  glutamate receptor ionotropic, NMDA 2D (GRIN2D, K05212): human GRIN2D
  glutamate receptor ionotropic, NMDA 3A (GRIN3A, K05213): human GRIN3A
  glutamate receptor ionotropic, NMDA 3B (GRIN3B, K05214): human GRIN3B
  interleukin 6 (IL6, K05405): human IL6
  prion protein (PRNP, PrP, K05634): human PRNP
  laminin, gamma 1 (LAMC1, K05635): human LAMC1
  tyrosine-protein kinase Fyn (FYN, K05703) [EC 2.7.10.2]: human FYN
  voltage-dependent anion channel protein 1 (VDAC1, K05862): human VDAC1
  solute carrier family 25 (mitochondrial adenine nucleotide translocator), member 4/5/6/31 (SLC25A4S, ANT, K05863): human SLC25A4, SLC25A5, SLC25A6, SLC25A31; budding yeast PET9, AAC3, AAC1
  cyclic AMP-responsive element-binding protein 1 (CREB1, K05870): human CREB1
  novel protein kinase C delta type (PRKCD, K06068) [EC 2.7.11.13]: human PRKCD, PRKCE, PRKCH, PRKCQ
  serine/threonine-protein phosphatase 2B regulatory subunit (PPP3R, CNB, K06268): human CHP1, PPP3R1, PPP3R2, CHP2; budding yeast CNB1
  caveolin 1 (CAV1, K06278): human CAV1
  neural cell adhesion molecule (NCAM, CD56, K06491): human NCAM1, NCAM2
  26S proteasome regulatory subunit N13 (RPN13, K06691): human ADRM1; budding yeast RPN13
  26S proteasome regulatory subunit N4 (PSMD9, RPN4, K06693): human PSMD9; budding yeast NAS2
  tubulin alpha (TUBA, K07374): human TUBA1B, TUBA3E, TUBA3D, TUBA8, TUBA4A, TUBA3C, TUBA1A, TUBAL3, TUBA4B, TUBA1C; budding yeast TUB1, TUB3
  tubulin beta (TUBB, K07375): human TUBB3, TUBB4A, TUBB4B, 124908013, 124908015, 124908041, TUBB, TUBB8B, TUBB8, TUBB2B, TUBB2A, TUBB1, TUBB6; budding yeast TUB2
  Ras-related C3 botulinum toxin substrate 2 (RAC2, K07860): human RAC2
  cytochrome b-245, alpha polypeptide (CYBA, P22PHOX, K08009): human CYBA
  neutrophil cytosolic factor 2 (NCF2, P67PHOX, K08010): human NCF2
  neutrophil cytosolic factor 1 (NCF1, P47PHOX, K08011): human NCF1
  neutrophil cytosolic factor 4 (NCF4, P40PHOX, K08012): human NCF4
  cytochrome c (CYC, K08738): human CYCS; budding yeast CYC7, CYC1
  eukaryotic translation initiation factor 2-alpha kinase 3 (EIF2AK3, PERK, K08860) [EC 2.7.11.1]: human EIF2AK3
  cyclic AMP-responsive element-binding protein 5 (CREB5, CREBPA, K09047): human CREB5
  cyclic AMP-responsive element-binding protein 3 (CREB3, K09048): human CREB3, CREB3L4, CREB3L2, CREB3L3, CREB3L1
  cyclic AMP-dependent transcription factor ATF-6 beta (ATF6B, CREBL1, K09049): human ATF6B
  early growth response protein 1 (EGR1, K09203): human EGR1
  endoplasmic reticulum chaperone BiP (HSPA5, BIP, K09490) [EC 5.6.1.10]: human HSPA5; budding yeast KAR2
  stress-induced-phosphoprotein 1 (STIP1, K09553): human STIP1; budding yeast STI1
  peptidyl-prolyl isomerase F (cyclophilin D) (PPIF, K09565) [EC 5.2.1.8]: human PPIF
  kinesin family member 5 (plus-end-directed kinesin ATPase) (KIF5, K10396) [EC 5.6.1.3]: human KIF5A, KIF5B, KIF5C; budding yeast SMY1
  kinesin light chain (KLC, K10407): human KLC3, KLC1, KLC2, KLC4
  26 proteasome complex subunit DSS1 (SHFM1, DSS1, K10881): human SEM1; budding yeast SEM1
  NADH dehydrogenase (ubiquinone) 1 beta subcomplex subunit 11 (NDUFB11, K11351): human NDUFB11
  NADH dehydrogenase (ubiquinone) 1 alpha subcomplex subunit 12 (NDUFA12, K11352): human NDUFA12
  NADH dehydrogenase (ubiquinone) 1 alpha subcomplex subunit 13 (NDUFA13, K11353): human NDUFA13
  C-C motif chemokine 5 (CCL5, K12499): human CCL5
  caveolin 2 (CAV2, K12958): human CAV2
  caveolin 3 (CAV3, K12959): human CAV3
  voltage-dependent anion channel protein 2 (VDAC2, K15040): human VDAC2; budding yeast POR2, POR1
  voltage-dependent anion channel protein 3 (VDAC3, K15041): human VDAC3
  calcium uniporter protein, mitochondrial (MCU, K20858): human MCU
  NADPH oxidase 2 (CYBB, NOX2, K21421) [EC 1.-.-.-]: human CYBB

Compounds
  Hydrogen peroxide (C00027)
  Calcium cation (C00076)
  3',5'-Cyclic AMP (C00575)
  Superoxide (C00704)
  Corticosterone (C02140)

Network elements (human)
  Scrapie conformation PrPSc to 26S proteasome-mediated protein degradation (N01197)
  Scrapie conformation PrPSc to PERK-ATF4 signaling pathway (N01198)
  Scrapie conformation PrPSc to mGluR5-Ca2+ -apoptotic pathway (N01199)
  Scrapie conformation PrPSc to transport of calcium (N01200)
  Scrapie conformation PrPSc to VGCC-Ca2+ -apoptotic pathway (N01201)
  Oligomeric conformation PrPc to anterograde axonal transport (N01202)
  Scrapie conformation PrPSc to Notch singling pathway (N01203)
  Scrapie conformation PrPSc to PRNP-PI3K-NOX2 signaling pathway (N01205)

Diseases
  Prion disease (H00061)

Related pathways
  Oxidative phosphorylation (map00190)
  Proteasome (map03050)
  Calcium signaling pathway (map04020)
  Autophagy - animal (map04140)
  Protein processing in endoplasmic reticulum (map04141)
  Lysosome biogenesis (map04142)
  Endocytosis (map04144)
  Apoptosis (map04210)
  Notch signaling pathway (map04330)
  Complement and coagulation cascades (map04610)
  TNF signaling pathway (map04668)

References
  Saa P et al. Mechanisms of prion-induced neurodegeneration. Expert Rev Mol Med 18:e5 (2016) doi:10.1017/erm.2016.8
  Goold R et al. Prion degradation pathways: Potential for therapeutic intervention. Mol Cell Neurosci 66:12-20 (2015) doi:10.1016/j.mcn.2014.12.009
  Soto C and Satani N. The intricate mechanisms of neurodegeneration in prion diseases. Trends Mol Med 17:14-24 (2011) doi:10.1016/j.molmed.2010.09.001
  Mays CE and Soto C. The stress of prion disease. Brain Res 1648:553-560 (2016) doi:10.1016/j.brainres.2016.04.009
  Jones E and Mead S. Genetic risk factors for Creutzfeldt-Jakob disease. Neurobiol Dis 142:104973 (2020) doi:10.1016/j.nbd.2020.104973
  Kovacs GG and Budka H. Prion diseases: from protein to cell pathology. Am J Pathol 172:555-65 (2008) doi:10.2353/ajpath.2008.070442
  Campana V et al. The highways and byways of prion protein trafficking. Trends Cell Biol 15:102-11 (2005) doi:10.1016/j.tcb.2004.12.002
  Caughey B and Baron GS. Prions and their partners in crime. Nature 443:803-10 (2006) doi:10.1038/nature05294
  Chiesa R and Harris DA. Prion diseases: what is the neurotoxic molecule? Neurobiol Dis 8:743-63 (2001) doi:10.1006/nbdi.2001.0433
  Fasano C et al. Prions: protein only or something more? Overview of potential prion cofactors. J Mol Neurosci 29:195-214 (2006) doi:10.1385/JMN:29:3:195
  Roucou X et al. Neuroprotective functions of prion protein. J Neurosci Res 75:153-61 (2004) doi:10.1002/jnr.10864
  Harris DA. Cellular biology of prion diseases. Clin Microbiol Rev 12:429-44 (1999)
  Novakofski J et al. Prion biology relevant to bovine spongiform encephalopathy. J Anim Sci 83:1455-76 (2005) doi:10.2527/2005.8361455x
  Peggion C et al. Almost a century of prion protein(s): From pathology to physiology, and back to pathology. Biochem Biophys Res Commun 483:1148-1155 (2017) doi:10.1016/j.bbrc.2016.07.118
  Ryskalin L et al. Prion Protein in Glioblastoma Multiforme. Int J Mol Sci 20:E5107 (2019) doi:10.3390/ijms20205107
  Ureshino RP et al. The Interplay between Ca(2+) Signaling Pathways and Neurodegeneration. Int J Mol Sci 20:E6004 (2019) doi:10.3390/ijms20236004
  Meneghetti E et al. Prions Strongly Reduce NMDA Receptor S-Nitrosylation Levels at Pre-symptomatic and Terminal Stages of Prion Diseases. Mol Neurobiol 56:6035-6045 (2019) doi:10.1007/s12035-019-1505-6
  Song Z et al. Molecular mechanisms of neurodegeneration mediated by dysfunctional subcellular organelles in transmissible spongiform encephalopathies. Acta Biochim Biophys Sin (Shanghai) 45:452-64 (2013) doi:10.1093/abbs/gmt014
  Halliday M et al. Fine-tuning PERK signaling for neuroprotection. J Neurochem 142:812-826 (2017) doi:10.1111/jnc.14112
  Hughes D and Halliday M. What Is Our Current Understanding of PrP(Sc)-Associated Neurotoxicity and Its Molecular Underpinnings? Pathogens 6:63 (2017) doi:10.3390/pathogens6040063
  Hetz C and Mollereau B. Disturbance of endoplasmic reticulum proteostasis in neurodegenerative diseases. Nat Rev Neurosci 15:233-49 (2014) doi:10.1038/nrn3689
  Hughes D and Mallucci GR. The unfolded protein response in neurodegenerative disorders - therapeutic modulation of the PERK pathway. FEBS J 286:342-355 (2019) doi:10.1111/febs.14422
  Doyle KM et al. Unfolded proteins and endoplasmic reticulum stress in neurodegenerative disorders. J Cell Mol Med 15:2025-39 (2011) doi:10.1111/j.1582-4934.2011.01374.x
  Ferreiro E et al. The release of calcium from the endoplasmic reticulum induced by amyloid-beta and prion peptides activates the mitochondrial apoptotic pathway. Neurobiol Dis 30:331-42 (2008) doi:10.1016/j.nbd.2008.02.003
  Ferreiro E et al. An endoplasmic-reticulum-specific apoptotic pathway is involved in prion and amyloid-beta peptides neurotoxicity. Neurobiol Dis 23:669-78 (2006) doi:10.1016/j.nbd.2006.05.011
  Torres M et al. Abnormal calcium homeostasis and protein folding stress at the ER: A common factor in familial and infectious prion disorders. Commun Integr Biol 4:258-61 (2011) doi:10.4161/cib.4.3.15019
  Ciechanover A and Kwon YT. Degradation of misfolded proteins in neurodegenerative diseases: therapeutic targets and strategies. Exp Mol Med 47:e147 (2015) doi:10.1038/emm.2014.117
  Kristiansen M et al. Disease-associated prion protein oligomers inhibit the 26S proteasome. Mol Cell 26:175-88 (2007) doi:10.1016/j.molcel.2007.04.001
  Wang HG et al. Ca2+-induced apoptosis through calcineurin dephosphorylation of BAD. Science 284:339-43 (1999) doi:10.1126/science.284.5412.339
  Hetz C et al. Caspase-12 and endoplasmic reticulum stress mediate neurotoxicity of pathological prion protein. EMBO J 22:5435-45 (2003) doi:10.1093/emboj/cdg537
  Zamponi E and Pigino GF. Protein Misfolding, Signaling Abnormalities and Altered Fast Axonal Transport: Implications for Alzheimer and Prion Diseases. Front Cell Neurosci 13:350 (2019) doi:10.3389/fncel.2019.00350
  Zamponi E et al. Prion protein inhibits fast axonal transport through a mechanism involving casein kinase 2. PLoS One 12:e0188340 (2017) doi:10.1371/journal.pone.0188340
  Schneider B et al. Understanding the neurospecificity of Prion protein signaling. Front Biosci (Landmark Ed) 16:169-86 (2011) doi:10.2741/3682
  Didonna A. Prion protein and its role in signal transduction. Cell Mol Biol Lett 18:209-30 (2013) doi:10.2478/s11658-013-0085-0
  Shah SZA et al. The Role of Unfolded Protein Response and Mitogen-Activated Protein Kinase Signaling in Neurodegenerative Diseases with Special Focus on Prion Diseases. Front Aging Neurosci 9:120 (2017) doi:10.3389/fnagi.2017.00120
  Marella M et al. Pathological prion protein exposure switches on neuronal mitogen-activated protein kinase pathway resulting in microglia recruitment. J Biol Chem 280:1529-34 (2005) doi:10.1074/jbc.M410966200
  Ishikura N et al. Notch-1 activation and dendritic atrophy in prion disease. Proc Natl Acad Sci U S A 102:886-91 (2005) doi:10.1073/pnas.0408612101
  Dearmond SJ and Bajsarowicz K. PrPSc accumulation in neuronal plasma membranes links Notch-1 activation to dendritic degeneration in prion diseases. Mol Neurodegener 5:6 (2010) doi:10.1186/1750-1326-5-6
  Hirsch TZ et al. Epigenetic Control of the Notch and Eph Signaling Pathways by the Prion Protein: Implications for Prion Diseases. Mol Neurobiol 56:2159-2173 (2019) doi:10.1007/s12035-018-1193-7
  Aguzzi A and Zhu C. Microglia in prion diseases. J Clin Invest 127:3230-3239 (2017) doi:10.1172/JCI90605
  Mabbott NA. The complement system in prion diseases. Curr Opin Immunol 16:587-93 (2004) doi:10.1016/j.coi.2004.07.002
  Mallucci G and Collinge J. Rational targeting for prion therapeutics. Nat Rev Neurosci 6:23-34 (2005) doi:10.1038/nrn1584
  PubMed ids linked to this entry: 10195903, 10398674, 11592845, 14532116, 14705136, 15342004, 15528202, 15611724, 15640354, 15695097, 15890824, 16844381, 17051207, 17085779, 17466621, 18245809, 18420416, 20205843, 20889378, 21196165, 21722302, 21980554, 23439666, 23479001, 24619348, 25584786, 25766616, 27055367, 27060771, 27581199, 28507517, 28643372, 28714865, 29194372, 29261664, 29476642, 29998397, 30710214, 31417367, 31618844, 31795242, 32565065
